Larocque2014 - Metabolic reconstruction of Clostridium difficile pathogenic strain 630 (iMLTC806cdf) (BioModels MODEL1409240004): Vitamin B12 and protoheme metabolism
Organism: Clostridioides difficile 630
42 reactions.

reaction | equation | compartment | EC | gene rule | PMID
ATP:cob(I0alamin Co-beta-adenosyltransferase | ATP + cob(I)alamin -> coenzyme B12 + PPPi | cytosol | 2.5.1.17 | - | -
adenosylcobalamin/alpha-ribazole phosphatase | H2O + adenosyl cobalamin 5'-phosphate <-> phosphate + coenzyme B12 | cytosol | 3.1.3.73 | - | -
nicotinate mononucleotide:5,6-dimethylbenzimidazole phospho-D-ribosyltransferase | nicotinate mononucleotide + 5,6-dimethylbenzimidazole -> H+ + alpha-ribazole-5'-phosphate + nicotinate | cytosol | 2.4.2.21 | - | -
adenosylcobalamin phosphatase | H2O + alpha-ribazole-5'-phosphate -> phosphate + alpha-ribazole | cytosol | 3.1.3.73 | - | -
cobalamin synthase | adenosylcobinamide-GDP + alpha-ribazole -> H+ + coenzyme B12 + GMP | cytosol | 2.7.8.26 | - | -
adenosylcobinamide-GDP ribazoletransferase | adenosylcobinamide-GDP + alpha-ribazole-5'-phosphate -> H+ + GMP + adenosyl cobalamin 5'-phosphate | cytosol | 2.7.8.26 | - | -
biotin synthase | 2 S-adenosyl-L-methionine + dethiobiotin + sulfurated -> biotin + 2 L-methionine + 2 5'-deoxyadenosine + unsulfurated | cytosol | 2.8.1.6 | - | -
ATP:Biotin adenyltransferase | ATP + biotin -> diphosphate + Biotinyl-5'-AMP | cytosol | 6.3.4.15 | - | -
adenosylcobinamide kinase | ATP + adenosylcobinamide -> ADP + adenosylcobinamide-phosphate | cytosol | 2.7.1.156 | - | -
adenosylcobinamide kinase | adenosylcobinamide + GTP <-> adenosylcobinamide-phosphate + GDP | cytosol | 2.7.1.156 | - | -
ATP:L-threonine O-phosphotransferase | ATP + L-threonine -> ADP + L-threonine O-3-phosphate | cytosol | 2.7.1.177 | - | -
threonine-phosphate carboxy-lyase | L-threonine O-3-phosphate <-> CO2 + (R)-1-amino-2-propanol O-2-phosphate | cytosol | 4.1.1.81 | - | -
adenosyl-cobyrate:(R)-1-amino-2-propanol O-2-phosphate ligase | ATP + (R)-1-amino-2-propanol O-2-phosphate + adenosyl-cobyrate -> phosphate + ADP + adenosyl-cobinamide phosphate | cytosol | 6.3.1.10 | - | -
adenosylcobinamide-phosphate guanylyltransferase | GTP + adenosyl-cobinamide phosphate -> diphosphate + adenosylcobinamide-GDP | cytosol | 2.7.7.62 | - | -
5-aminolevulinate hydro-lyase | 2 5-aminolevulinate <-> 2 H2O + porphobilinogen | cytosol | 4.2.1.24 | - | -
porphobilinogen ammonia-lyase | H2O + 4 porphobilinogen <-> 4 ammonia + hydroxymethylbilane | cytosol | 2.5.1.61 | - | -
hydroxymethylbilane hydro-lyase | hydroxymethylbilane <-> H2O + uroporphyrinogen-III | cytosol | 4.2.1.75 | - | -
S-adenosyl-L-methionine:uroporphyrin-III C-methyltransferase | 2 S-adenosyl-L-methionine + uroporphyrinogen-III <-> 2 S-adenosyl-L-homocysteine + precorrin-2 | cytosol | 2.1.1.107 | - | -
S-adenosyl-L-methionine:uroporphyrin-III C-methyltransferase | NAD+ + precorrin-2 <-> NADH + H+ + Sirohydrochlorin | cytosol | 2.1.1.107 | - | -
sirohydrochlorin cobalt-lyase | Sirohydrochlorin + Co2+ <-> 2 H+ + Cobalt-sirohydrochlorin | cytosol | 4.99.1.3 | - | -
S-adenosyl-L-methionine:cobalt-factor-II C20-methyltransferase | Cobalt-sirohydrochlorin + S-adenosyl-L-methionine -> Cobalt-factor III + S-adenosyl-L-homocysteine | cytosol | 2.1.1.151 | - | -
cobalt-precorrin 3 dehydrogenase | reduced electron acceptor + Cobalt-factor III <-> oxidized electron acceptor + Cobalt-precorrin-3 | cytosol | - | - | -
S-adenosyl-L-methionine:precorrin-3B C17-methyltransferase | S-adenosyl-L-methionine + Cobalt-precorrin-3 -> S-adenosyl-L-homocysteine + Cobalt-precorrin-4 | cytosol | 2.1.1.131 | - | -
cobalt-precorrin-4 methyltransferase | S-adenosyl-L-methionine + Cobalt-precorrin-4 -> S-adenosyl-L-homocysteine + cobalt-precorrin-5A | cytosol | 2.1.1.271 | - | -
cobalt-precorrin 5A acylhydrolase | H2O + cobalt-precorrin-5A -> cobalt-precorrin-5B + acetaldehyde | cytosol | 3.7.1.12 | - | -
S-adenosyl-L-methionine:cobalt-precorrin-5B (C1)-methyltransferase | H+ + S-adenosyl-L-methionine + cobalt-precorrin-5B -> S-adenosyl-L-homocysteine + cobalt-precorrin-6A | cytosol | 2.1.1.195 | - | -
precorrin-6A reductase | H+ + NADPH + cobalt-precorrin-6A <-> NADP+ + Cobalt-dihydro-precorrin 6 | cytosol | 1.3.1.54 | - | -
cobalt-precorrin-7 (C15)-methyltransferase [decarboxylating] | S-adenosyl-L-methionine + Cobalt-dihydro-precorrin 6 -> CO2 + S-adenosyl-L-homocysteine + cobalt-precorrin-7 | cytosol | 2.1.1.196 | - | -
S-adenosyl-L-methionine:precorrin-7 C15-methyltransferase | S-adenosyl-L-methionine + cobalt-precorrin-7 -> S-adenosyl-L-homocysteine + cobalt-precorrin-8x | cytosol | 2.1.1.196 | - | -
Precorrin-8X methylmutase | cobalt-precorrin-8x <-> Cobyrinate | cytosol | 5.4.1.2 | - | -
cobyrinate:L-glutamine amido-ligase (ADP-forming) | 2 H2O + 2 ATP + 2 L-glutamine + Cobyrinate -> 2 L-glutamate + 2 phosphate + 2 ADP + cob(II)yrinate a,c-diamide | cytosol | 6.3.5.11 | - | -
cob(II)yrinate a,c-diamide:FMN oxidoreductase | FMNH2 + cob(II)yrinate a,c-diamide -> 2 H+ + FMN + cob(I)yrinate a,c-diamide | cytosol | 1.16.8.1 | - | -
ATP:cob(I)yrinate a,c-diamide cobeta-adenosyltransferase | ATP + H+ + cob(I)yrinate a,c-diamide -> adenosyl-cobyrinate a,c-diamide + PPPi | cytosol | 2.5.1.17 | - | -
adenosyl-cobyrate synthase | 4 H2O + 4 ATP + 4 L-glutamine + adenosyl-cobyrinate a,c-diamide -> 4 L-glutamate + 4 phosphate + 4 ADP + adenosyl-cobyrate | cytosol | 6.3.5.10 | - | -
Uroporphyrinogen-III carboxy-lyase | uroporphyrinogen-III -> 4 CO2 + coproporphyrinogen III | cytosol | 4.1.1.37 | - | -
coproporphyrinogen dehydrogenase | 2 S-adenosyl-L-methionine + coproporphyrinogen III -> 2 CO2 + protoporphyrinogen IX + 2 L-methionine + 2 5'-deoxyadenosine | cytosol | 1.3.99.22 | - | -
protoporphyrinogen IX dehydrogenase (menaquinone) | protoporphyrinogen IX + 3 menaquinone -> protoporphyrin IX + 3 menaquinol | cytosol | 1.3.5.3 | - | -
ferrochelatase | protoporphyrin IX + Fe2+ -> 2 H+ + protoheme IX | cytosol | 4.99.1.1 | - | -
S-adenosyl-L-methionine:uroporphyrinogen-III C-methyltransferase | S-adenosyl-L-methionine + uroporphyrinogen-III -> S-adenosyl-L-homocysteine + precorrin-1 | cytosol | 2.1.1.107 | - | -
S-adenosyl-L-methionine:precorrin-1 C-methyltransferase | S-adenosyl-L-methionine + precorrin-1 -> S-adenosyl-L-homocysteine + precorrin-2 | cytosol | 2.1.1.107 | - | -
Isochorismate pyruvate-hydrolase | H2O + isochorismate -> pyruvate + 2,3-dihydro-2,3-dihydroxybenzoate | cytosol | 3.3.2.1 | - | -
2,3-dihydro-2,3-dihydroxybenzoate:NAD+ oxidoreductase | NAD+ + 2,3-dihydro-2,3-dihydroxybenzoate -> H2O + NADH + H+ + 2,3-dihydroxybenzoate | cytosol | 1.17.1.8 | - | -